# Myf6 (myogenic factor 6)

Organism: Mus musculus
Source: TRRUST v2
Content: regulatory links found by sentence-based text mining and checked by hand

Activated targets (8):
- Cdkn1a (cyclin dependent kinase inhibitor 1A): PMID 12105204
- Reck (reversion-inducing-cysteine-rich protein with kazal motifs): PMID 16007210
- Myog (myogenin): PMID 1659574
- Ampd1 (adenosine monophosphate deaminase 1): PMID 26101156
- Rb1 (RB transcriptional corepressor 1): PMID 12105204
- Ccnd3 (cyclin D3): PMID 12105204
- Trp73 (transformation related protein 73): PMID 16007124
- Des (desmin): PMID 8062833
